Causal activity model. Organism: Danio rerio.

1. calcium channel activity, enabled by trpm2 [direct assay: PMID 35634784]

Gene products: trpm2

Model: calcium channel activity enabled by trpm2 (D.rerio)